BAM1
Organism: Arabidopsis thaliana
Protein name: Leucine-rich repeat receptor-like serine/threonine-protein kinase BAM1

Ligands in cell-cell communication lists:
1. CLE11 (CLAVATA3/ESR (CLE)-related protein 11): listed by PlantPhoneDB; from literature
2. CLE18 (CLAVATA3/ESR (CLE)-related protein 18): listed by PlantPhoneDB; from literature
3. CLE19 (CLAVATA3/ESR (CLE)-related protein 19): listed by PlantPhoneDB; from STRING; from literature
4. CLE22 (CLAVATA3/ESR (CLE)-related protein 22): listed by PlantPhoneDB; from literature
5. CLE25 (CLAVATA3/ESR (CLE)-related protein 25): listed by PlantPhoneDB; from literature
6. CLE26 (CLAVATA3/ESR (CLE)-related protein 26): listed by PlantPhoneDB; from literature
7. CLE40 (CLAVATA3/ESR (CLE)-related protein 40): listed by PlantPhoneDB; from literature
8. CLE41 (CLAVATA3/ESR (CLE)-related protein 41): listed by PlantPhoneDB; from literature
9. CLE42 (CLAVATA3/ESR (CLE)-related protein 42): listed by PlantPhoneDB; from literature
10. CLE5 (CLAVATA3/ESR (CLE)-related protein 5): listed by PlantPhoneDB; from literature
11. CLV3 (Protein CLAVATA 3): listed by PlantPhoneDB; from STRING; from BIOGRID; from literature